Curated chemical-gene interactions, Comparative Toxicogenomics Database
Organism: Sus scrofa

Interactions in context:
- the compound inhibits the reaction [Aldosterone results in increased activity of NFE2L2 protein] (PMID 24512358)

Compound: Ro 32-0432 (MeSH C085989)
